FMN regulon
Lactobacillus brevis ATCC 367, RegPrecise 3

Biological process: Riboflavin biosynthesis
Effector: Flavin mononucleotide
Regulator family: RF00050
Regulog: FMN - Lactobacillaceae
Regulator type: RNA regulatory element
Size: 5 genes in 2 operons
Method: comparative genomics reconstruction; positions are relative to the first gene's start codon

Regulated operons:
Operon ribU
  Element: TTCATCTTCAGGGCA... at -233 (score 110)
  ribU (LVIS_0772): Substrate-specific component RibU of riboflavin ECF transporter
Operon ribD-ribE-ribBA-ribH
  Element: ATGATTTCTTCGGGG... at -264 (score 118.4)
  ribD (LVIS_1653): Diaminohydroxyphosphoribosylaminopyrimidine deaminase (EC 3.5.4.26) / 5-amino-6-(5-phosphoribosylamino)uracil reductase (EC 1.1.1.193)
  ribE (LVIS_1652): Riboflavin synthase alpha chain (EC 2.5.1.9)
  ribBA (LVIS_1651): 3,4-dihydroxy-2-butanone 4-phosphate synthase / GTP cyclohydrolase II (EC 3.5.4.25)
  ribH (LVIS_1650): 6,7-dimethyl-8-ribityllumazine synthase (EC 2.5.1.9)
